Organism: Escherichia coli K-12 MG1655
Source: RegulonDB 14.5 (part 3 of 3)
Regulator type: transcription factor
Targets: 245 genes (155 activated, 83 repressed, 6 both)
Site symmetry: inverted-repeat
Sequences: binding site in capitals, flanks in lower case

Regulated transcription units and genes:
- acs-yjcHG (promoter acsp2, sigma70): acs, acetyl-CoA synthetase (AMP-forming); yjcH, DUF485 domain-containing inner membrane protein YjcH; actP, acetate/glycolate:cation symporter
    repressor, site aaattaccctGCCGTTTATTTGCACaattctactt at -98.0 from the transcription start; confirmed evidence (automated inference based on similarity to consensus sequences; binding of purified proteins; site mutation; gene expression analysis; chip-seq evidence used in manual assertion). PMID 14651625, 21097887
    repressor, site gtgatctgtcGCCCAAATACTAAACaaaactgcca at -59.0 from the transcription start; confirmed evidence (automated inference based on similarity to consensus sequences; binding of purified proteins; site mutation; gene expression analysis; chip-seq evidence used in manual assertion). PMID 14651625, 21097887
    repressor, site tcgcccctatGTGTAACAAATAACCacactgtgaa at -265.0 from the transcription start; strong evidence (binding of purified proteins; gene expression analysis; chip-seq evidence used in manual assertion). PMID 11929525, 14651625, 15978080, 21097887
- sra (promoter srap, sigma38): sra, ribosome-associated protein Sra
    activator; weak evidence (gene expression analysis). PMID 11292794
- patA (promoter patAp, sigma38): patA, putrescine aminotransferase
    effect not stated, site tacccgacaaAAACCGTGCAAAATAacaacaaatg at -121.0 from the transcription start; weak evidence (automated inference based on similarity to consensus sequences; chip-seq evidence used in manual assertion). PMID 12617754, 21097887
- gyrB (promoter gyrBp, sigma70): gyrB, DNA gyrase subunit B
    repressor, site cttgccagccGCTTAAAAGCGACGCaatcacaggt at -109.0 from the transcription start; strong evidence (a person inferred or reviewed a computer inference of sequence function based on similarity to a consensus sequence.; binding of purified proteins; gene expression analysis). PMID 10594821, 21276095
    repressor, site gatcagtgctGAACACGTTATAGACatgtcggacg at -62.0 from the transcription start; strong evidence (a person inferred or reviewed a computer inference of sequence function based on similarity to a consensus sequence.; binding of purified proteins; gene expression analysis). PMID 10594821, 21276095
- topA (promoter topAp4, sigma70): topA, DNA topoisomerase I
    repressor, site catggcttgcAGACAAATATACCACgctggtggca at -94.0 from the transcription start; confirmed evidence (a person inferred or reviewed a computer inference of sequence function based on similarity to a consensus sequence.; binding of purified proteins; gene expression analysis; chip-seq evidence used in manual assertion). PMID 17233826, 21097887
    repressor, site ctggtggcaaGAGCGCCTTACTGGCaactttggat at -68.0 from the transcription start; confirmed evidence (a person inferred or reviewed a computer inference of sequence function based on similarity to a consensus sequence.; binding of purified proteins; gene expression analysis; chip-seq evidence used in manual assertion). PMID 17233826, 21097887
    repressor, site ggattttgcaTGCTAATAAAGTTGCgtatcggatt at -37.0 from the transcription start; confirmed evidence (a person inferred or reviewed a computer inference of sequence function based on similarity to a consensus sequence.; binding of purified proteins; gene expression analysis; chip-seq evidence used in manual assertion). PMID 17233826, 21097887
    repressor, site ttgcgtatcgGATTTTATCAGGTACagtgtgacgc at -16.0 from the transcription start; confirmed evidence (a person inferred or reviewed a computer inference of sequence function based on similarity to a consensus sequence.; binding of purified proteins; gene expression analysis; chip-seq evidence used in manual assertion). PMID 17233826, 21097887
    repressor, site gtacagtgtgACGCTTTCGTCAATCtggcaataga at 6.0 from the transcription start; strong evidence (binding of purified proteins; gene expression analysis; chip-seq evidence used in manual assertion). PMID 17233826, 21097887
- rrsA-ileT-alaT-rrlA-rrfA (promoter rrsAp1, sigma70): rrsA, 16S ribosomal RNA; ileT, tRNA-Ile(GAU); alaT, tRNA-Ala(UGC); rrlA, 23S ribosomal RNA; rrfA, 5S ribosomal RNA
    activator, site gggagcaggtGGCGAATTTCGCCCGagaaatcgcc at -133.0 from the transcription start; strong evidence (binding of purified proteins; electrophoretic mobility shift assay with purified protein evidence; gene expression analysis; chip-seq evidence used in manual assertion). PMID 11591675, 37152896, 21097887
    activator, site ccgagaaatcGCCCATTTAACCGACaaaccgacgc at -111.0 from the transcription start; strong evidence (binding of purified proteins; electrophoretic mobility shift assay with purified protein evidence; gene expression analysis; chip-seq evidence used in manual assertion). PMID 11591675, 37152896, 21097887
    activator, site ccgacaaaccGACGCTGAAATAAGCataaagaata at -91.0 from the transcription start; strong evidence (binding of purified proteins; electrophoretic mobility shift assay with purified protein evidence; gene expression analysis; chip-seq evidence used in manual assertion). PMID 11591675, 37152896, 21097887
    activator, site taagcataaaGAATAAAAAATGCGCggtcagaaaa at -71.0 from the transcription start; strong evidence (binding of purified proteins; electrophoretic mobility shift assay with purified protein evidence; chip-seq evidence used in manual assertion). PMID 11591675, 37152896, 21097887
- rrsC-gltU-rrlC-rrfC (promoter rrsCp1, sigma70): rrsC, 16S ribosomal RNA; gltU, tRNA-Glu(UUC); rrlC, 23S ribosomal RNA; rrfC, 5S ribosomal RNA
    activator, site tgtgattacgGTTGCAAAAACGGCAaattgcttgt at -121.0 from the transcription start; strong evidence (binding of purified proteins; electrophoretic mobility shift assay with purified protein evidence; gene expression analysis; chip-seq evidence used in manual assertion). PMID 11591675, 37152896, 21097887
    activator, site cggcaaattgCTTGTTTTATGGCACattaacgggg at -101.0 from the transcription start; strong evidence (binding of purified proteins; electrophoretic mobility shift assay with purified protein evidence; gene expression analysis; chip-seq evidence used in manual assertion). PMID 11591675, 37152896, 21097887
    activator, site ggggcttttgCTGAAAAAATGCGCGgtcagaaaat at -70.0 from the transcription start; strong evidence (binding of purified proteins; electrophoretic mobility shift assay with purified protein evidence; gene expression analysis; chip-seq evidence used in manual assertion). PMID 11591675, 37152896, 21097887
- rrsE-gltV-rrlE-rrfE (promoter rrsEp1, sigma70): rrsE, 16S ribosomal RNA; gltV, tRNA-Glu(UUC); rrlE, 23S ribosomal RNA; rrfE, 5S ribosomal RNA
    activator, site tttcaatggtGATCACAATTTTGACtgtggttacc at -170.0 from the transcription start; strong evidence (binding of purified proteins; electrophoretic mobility shift assay with purified protein evidence; gene expression analysis). PMID 11591675, 37152896
    activator, site tggttaccgtGGGCAAAATACAGAAattacattga at -143.0 from the transcription start; strong evidence (binding of purified proteins; electrophoretic mobility shift assay with purified protein evidence; gene expression analysis). PMID 11591675, 37152896
    activator, site ttacattgatGATTGTGGATAACTCtgtgcgtaaa at -117.0 from the transcription start; strong evidence (binding of purified proteins; electrophoretic mobility shift assay with purified protein evidence; gene expression analysis). PMID 11591675, 37152896
    activator, site ggataactctGTGCGTAAAAAGGTAtaaagcgggc at -101.0 from the transcription start; strong evidence (binding of purified proteins; electrophoretic mobility shift assay with purified protein evidence; gene expression analysis). PMID 11591675, 37152896
    activator, site gcgggcttttGCTGGGGAATGCAGCagtcagtcat at -72.0 from the transcription start; strong evidence (binding of purified proteins; electrophoretic mobility shift assay with purified protein evidence; gene expression analysis). PMID 11591675, 37152896
- rrsG-gltW-rrlG-rrfG (promoter rrsGp1, sigma70): rrsG, 16S ribosomal RNA; gltW, tRNA-Glu(UUC); rrlG, 23S ribosomal RNA; rrfG, 5S ribosomal RNA
    activator, site gctcgtttttGTCTATAAGTTAGACggaaaagact at -112.0 from the transcription start; strong evidence (binding of purified proteins; electrophoretic mobility shift assay with purified protein evidence; gene expression analysis; chip-seq evidence used in manual assertion). PMID 11591675, 37152896, 21097887
    activator, site agacggaaaaGACTATATTTAAGATgttttgcctg at -91.0 from the transcription start; strong evidence (binding of purified proteins; electrophoretic mobility shift assay with purified protein evidence; gene expression analysis; chip-seq evidence used in manual assertion). PMID 11591675, 37152896, 21097887
    activator, site aagatgttttGCCTGAAAAGTGAGCgaacgataaa at -71.0 from the transcription start; strong evidence (binding of purified proteins; electrophoretic mobility shift assay with purified protein evidence; gene expression analysis; chip-seq evidence used in manual assertion). PMID 11591675, 37152896, 21097887
- rrsH-ileV-alaV-rrlH-rrfH (promoter rrsHp1, sigma70): rrsH, 16S ribosomal RNA; ileV, tRNA-Ile(GAU); alaV, tRNA-Ala(UGC); rrlH, 23S ribosomal RNA; rrfH, 5S ribosomal RNA
    activator, site aagtgctggtGCGTACGGGTAAACCtattacgcct at -181.0 from the transcription start; strong evidence (binding of purified proteins; electrophoretic mobility shift assay with purified protein evidence; gene expression analysis; chip-seq evidence used in manual assertion). PMID 11591675, 37152896, 21097887
    activator, site gcggcggattGGGTGTTAAATAGCCtggcagacct at -134.0 from the transcription start; strong evidence (binding of purified proteins; electrophoretic mobility shift assay with purified protein evidence; gene expression analysis; chip-seq evidence used in manual assertion). PMID 11591675, 37152896, 21097887
    activator, site cgataaaaaaGCAGCAAAAACCGGCacaatgatta at -91.0 from the transcription start; strong evidence (binding of purified proteins; electrophoretic mobility shift assay with purified protein evidence; gene expression analysis; chip-seq evidence used in manual assertion). PMID 11591675, 37152896, 21097887
    activator, site ccggcacaatGATTAAAAGATGAGCggttgaaata at -71.0 from the transcription start; strong evidence (binding of purified proteins; electrophoretic mobility shift assay with purified protein evidence; gene expression analysis; chip-seq evidence used in manual assertion). PMID 11591675, 37152896, 21097887
- rrsD-ileU-alaU-rrlD-rrfD-thrV-rrfF (promoter rrsDp1, sigma70): rrsD, 16S ribosomal RNA; ileU, tRNA-Ile(GAU); alaU, tRNA-Ala(UGC); rrlD, 23S ribosomal RNA; rrfD, 5S ribosomal RNA; thrV, tRNA-Thr(GGU); rrfF, 5S ribosomal RNA
    activator, site catacttaccTCAGCAATAAATGATttactaatga at -174.0 from the transcription start; strong evidence (binding of purified proteins; electrophoretic mobility shift assay with purified protein evidence; gene expression analysis). PMID 11591675, 37152896
    activator, site aatgactttgGGGGCATTATTGGCCttgtgcaagt at -144.0 from the transcription start; weak evidence (electrophoretic mobility shift assay with purified protein evidence; gene expression analysis; chip-seq evidence used in manual assertion). PMID 11591675, 37152896, 21097887
    activator, site attggccttgTGCAAGTCTTTTAGTatgcaaaaaa at -126.0 from the transcription start; strong evidence (binding of purified proteins; electrophoretic mobility shift assay with purified protein evidence; gene expression analysis; chip-seq evidence used in manual assertion). PMID 11591675, 37152896, 21097887
    activator, site gcaccgttttGTGTGCGATTGCAGCaaaaagggtg at -91.0 from the transcription start; strong evidence (binding of purified proteins; electrophoretic mobility shift assay with purified protein evidence; gene expression analysis; chip-seq evidence used in manual assertion). PMID 11591675, 37152896, 21097887
    activator, site gcagcaaaaaGGGTGAAAAAACAACaaacagaaaa at -71.0 from the transcription start; strong evidence (binding of purified proteins; electrophoretic mobility shift assay with purified protein evidence; gene expression analysis; chip-seq evidence used in manual assertion). PMID 11591675, 37152896, 21097887
- ptsG (promoter ptsGp1): ptsG, glucose-specific PTS enzyme IIBC component
    activator, site attttactctGTGTAATAAATAAAGggcgcttaga at 3.0 from the transcription start; strong evidence (binding of purified proteins; gene expression analysis). PMID 12588863
    activator, site caaacaaattGGCACTGAATTATTTtactctgtgt at -19.0 from the transcription start; strong evidence (binding of purified proteins; gene expression analysis). PMID 12588863
    repressor, site gctaaaacgaGTAAAGTTCACCGCCgaaaattggg at -145.0 from the transcription start; strong evidence (binding of purified proteins; gene expression analysis). PMID 12588863
    repressor, site aaaattgggcGGTGAATAACCACGTttgaaatatt at -119.0 from the transcription start; strong evidence (binding of purified proteins; gene expression analysis). PMID 12588863
    repressor, site catatgttttGTCAAAATGTGCAACttctccaatg at -80.0 from the transcription start; strong evidence (binding of purified proteins; gene expression analysis). PMID 12588863
    repressor, site caaacaaattGGCACTGAATTATTTtactctgtgt at -19.0 from the transcription start; strong evidence (binding of purified proteins; gene expression analysis). PMID 12588863
    repressor, site attttactctGTGTAATAAATAAAGggcgcttaga at 3.0 from the transcription start; strong evidence (binding of purified proteins; gene expression analysis). PMID 12588863
- ptsG (promoter ptsGp2, sigma70): ptsG, glucose-specific PTS enzyme IIBC component
    repressor, site gctaaaacgaGTAAAGTTCACCGCCgaaaattggg at -5.0 from the transcription start; strong evidence (binding of purified proteins; gene expression analysis). PMID 12588863
    repressor, site aaaattgggcGGTGAATAACCACGTttgaaatatt at 22.0 from the transcription start; strong evidence (binding of purified proteins; gene expression analysis). PMID 12588863
    repressor, site catatgttttGTCAAAATGTGCAACttctccaatg at 61.0 from the transcription start; strong evidence (binding of purified proteins; gene expression analysis). PMID 12588863
    repressor, site caaacaaattGGCACTGAATTATTTtactctgtgt at 122.0 from the transcription start; strong evidence (binding of purified proteins; gene expression analysis). PMID 12588863
    repressor, site attttactctGTGTAATAAATAAAGggcgcttaga at 143.0 from the transcription start; strong evidence (binding of purified proteins; gene expression analysis). PMID 12588863
- carAB (promoter carAp1, sigma70): carA, carbamoyl-phosphate synthetase small subunit; carB, carbamoyl-phosphate synthetase large subunit
    activator, site ttttttctgcTCGTTTTTATTTCATGCAAtcttcttgct at -156.0 from the transcription start; weak evidence (automated inference based on similarity to consensus sequences; gene expression analysis). PMID 17768236
    activator, site cagaacaggtTAGATGATCTTTTTGTCGCttaatgcctg at -103.0 from the transcription start; weak evidence (automated inference based on similarity to consensus sequences; gene expression analysis). PMID 17768236
    activator, site ttgtcgcttaATGCCTGTAAAACATGCATgagccacaaa at -81.0 from the transcription start; weak evidence (automated inference based on similarity to consensus sequences; gene expression analysis). PMID 17768236
- fadBA (promoter fadBp, sigma70): fadB, multifunctional fatty acid oxidation complex subunit alpha; fadA, 3-ketoacyl-CoA thiolase
    activator, site aatcttttgtTTGCATATTTTTAACACAAaatacacact at -27.0 from the transcription start; strong evidence (automated inference based on similarity to consensus sequences; gene expression analysis; chip-seq evidence used in manual assertion). PMID 17768236, 21097887
- flxA (promoter flxAp, sigma28): flxA, Qin prophage; PF14282 family protein FlxA
    activator, site agcccgcgagGAAAACAATCTGAACatcaaacaat at -72.0 from the transcription start; weak evidence (automated inference based on similarity to consensus sequences; gene expression analysis). PMID 17768236
- glpABC (promoter glpAp, sigma70): glpA, anaerobic glycerol-3-phosphate dehydrogenase subunit A; glpB, anaerobic glycerol-3-phosphate dehydrogenase subunit B; glpC, anaerobic glycerol-3-phosphate dehydrogenase subunit C
    activator, site gtggcccgtgGTCTTATTTATGATTaacagcctga at -180.0 from the transcription start; strong evidence (automated inference based on similarity to consensus sequences; gene expression analysis; chip-seq evidence used in manual assertion). PMID 17768236, 21097887
    activator, site ttgccgcgatGTTAAGAAAACATTCataaattaaa at -116.0 from the transcription start; strong evidence (automated inference based on similarity to consensus sequences; gene expression analysis; chip-seq evidence used in manual assertion). PMID 17768236, 21097887
    activator, site acacattattAAATAAGATTTACAAaatgttcaaa at -68.0 from the transcription start; weak evidence (automated inference based on similarity to consensus sequences; gene expression analysis). PMID 17768236
    activator, site attaaataagATTTACAAAATGTTCaaaatgacgc at -61.0 from the transcription start; weak evidence (automated inference based on similarity to consensus sequences; gene expression analysis). PMID 17768236
    activator, site cacgtttcacTTTCGAATTATGAGCgaatatgcgc at -19.0 from the transcription start; weak evidence (automated inference based on similarity to consensus sequences; gene expression analysis). PMID 17768236
    activator, site tttttactatGGCTAAATGGTAAAAaacgaacttc at 35.0 from the transcription start; weak evidence (automated inference based on similarity to consensus sequences; gene expression analysis). PMID 17768236
- glpTQ (promoter glpTQp, sigma70): glpT, sn-glycerol 3-phosphate:phosphate antiporter; glpQ, glycerophosphoryl diester phosphodiesterase GlpQ
    activator, site gaagttcgttTTTTACCATTTAGCCatagtaaaaa at -166.0 from the transcription start; weak evidence (automated inference based on similarity to consensus sequences; gene expression analysis). PMID 17768236
    activator, site gcgcatattcGCTCATAATTCGAAAgtgaaacgtg at -113.0 from the transcription start; weak evidence (automated inference based on similarity to consensus sequences; gene expression analysis). PMID 17768236
    activator, site gcgtcattttGAACATTTTGTAAATcttatttaat at -71.0 from the transcription start; weak evidence (automated inference based on similarity to consensus sequences; gene expression analysis). PMID 17768236
    activator, site tttgaacattTTGTAAATCTTATTTaataatgtgt at -64.0 from the transcription start; weak evidence (automated inference based on similarity to consensus sequences; gene expression analysis). PMID 17768236
    activator, site tttaatttatGAATGTTTTCTTAACatcgcggcaa at -16.0 from the transcription start; strong evidence (automated inference based on similarity to consensus sequences; gene expression analysis; chip-seq evidence used in manual assertion). PMID 17768236, 21097887
    activator, site tcaggctgttAATCATAAATAAGACcacgggccac at 49.0 from the transcription start; strong evidence (automated inference based on similarity to consensus sequences; gene expression analysis; chip-seq evidence used in manual assertion). PMID 17768236, 21097887
- malEFGH (promoter malEp, sigma70): malE, maltose ABC transporter periplasmic binding protein; malF, maltose ABC transporter membrane subunit MalF; malG, maltose ABC transporter membrane subunit MalG; malH, small regulatory RNA MalH
    activator, site tgcaaaaatcGTGGCGATTTTATGTGCGCatctccacat at -116.0 from the transcription start; strong evidence (automated inference based on similarity to consensus sequences; gene expression analysis; chip-seq evidence used in manual assertion). PMID 17768236, 21097887
    activator, site aggaccatagATTATGAAAATAAAAACAGgtgcacgcat at 52.0 from the transcription start; strong evidence (automated inference based on similarity to consensus sequences; gene expression analysis; chip-seq evidence used in manual assertion). PMID 17768236, 21097887
- grcA (promoter grcAp1, sigma70): grcA, stress-induced alternate pyruvate formate-lyase subunit
    activator, site acaaaatcatGCTCATTTTTTAGACttaaacgagt at -159.0 from the transcription start; strong evidence (automated inference based on similarity to consensus sequences; gene expression analysis; chip-seq evidence used in manual assertion). PMID 17768236, 21097887
    activator, site aatgtaaattGGTAAAATTTCACACccgcataagt at -117.0 from the transcription start; strong evidence (automated inference based on similarity to consensus sequences; gene expression analysis; chip-seq evidence used in manual assertion). PMID 17768236, 21097887
    activator, site aagggtgtttGAGGAGTATATATACactcaagcaa at -10.0 from the transcription start; strong evidence (automated inference based on similarity to consensus sequences; gene expression analysis; chip-seq evidence used in manual assertion). PMID 17768236, 21097887
- ansB (promoter ansBp1): ansB, L-asparaginase 2
    repressor, site tttttatgccGTTTAATTCTTCGTTttgttacctg at -69.0 from the transcription start; weak evidence (automated inference based on similarity to consensus sequences; gene expression analysis). PMID 17768236
    repressor, site ctttgtagatCTCCAAAATATATTCacgttgtaaa at -27.0 from the transcription start; weak evidence (automated inference based on similarity to consensus sequences; gene expression analysis). PMID 17768236
- cspI (promoter cspIp1): cspI, Qin prophage; cold shock-like protein CspI
    repressor, site agaatgacacGTTTTATTAATAAATaaagctattc at -88.0 from the transcription start; weak evidence (automated inference based on similarity to consensus sequences; gene expression analysis). PMID 17768236
    repressor, site gacacgttttATTAATAAATAAAGCtattctttca at -83.0 from the transcription start; weak evidence (automated inference based on similarity to consensus sequences; gene expression analysis). PMID 17768236
    repressor, site ccttgctatgGGTGGTTAATCATGCgttaatggtg at -20.0 from the transcription start; weak evidence (automated inference based on similarity to consensus sequences; gene expression analysis). PMID 17768236
    repressor, site tgttctggttTGTTACAAATTTATCtgaagcagtc at 14.0 from the transcription start; weak evidence (automated inference based on similarity to consensus sequences; gene expression analysis). PMID 17768236
    repressor, site aagcagtcatTGTTATAATTTTATTatttgtacct at 41.0 from the transcription start; weak evidence (automated inference based on similarity to consensus sequences; gene expression analysis). PMID 17768236
    repressor, site attgttataaTTTTATTATTTGTACctcttgagat at 49.0 from the transcription start; weak evidence (automated inference based on similarity to consensus sequences; gene expression analysis). PMID 17768236
- dmsABC (promoter dmsAp1, sigma70): dmsA, dimethyl sulfoxide reductase subunit A; dmsB, dimethyl sulfoxide reductase subunit B; dmsC, dimethyl sulfoxide reductase subunit C
    repressor, site ctttgataccGAACAATAATTACTCctcacttaca at -33.0 from the transcription start; weak evidence (automated inference based on similarity to consensus sequences; gene expression analysis). PMID 17768236
    repressor, site aatactacttTCGAGTGAAAATCTACCTAtctctttgat at 8.0 from the transcription start; weak evidence (automated inference based on similarity to consensus sequences; gene expression analysis). PMID 17768236
    repressor, site atgtatacaaGCCTATATAGCGAACtgctatagaa at 59.0 from the transcription start; weak evidence (automated inference based on similarity to consensus sequences; gene expression analysis). PMID 17768236
- gadAX (promoter gadAp, sigma70): gadA, glutamate decarboxylase A; gadX, DNA-binding transcriptional dual regulator GadX
    repressor, site acagcaatgtTTGGGCGATTTTTATTACGataataaagt at -147.0 from the transcription start; weak evidence (automated inference based on similarity to consensus sequences; gene expression analysis). PMID 17768236
    repressor, site ataataaagtCTGTTTTTAATATTATCATgttaaatgtt at -118.0 from the transcription start; weak evidence (automated inference based on similarity to consensus sequences; gene expression analysis). PMID 17768236
    repressor, site atcatgttaaATGTTTATATTATAAAAAGtcgtttttct at -94.0 from the transcription start; weak evidence (automated inference based on similarity to consensus sequences; gene expression analysis). PMID 17768236
    repressor, site cttgcttccaTTGCGGATAAATCCTACTTttttattgcc at -18.0 from the transcription start; weak evidence (automated inference based on similarity to consensus sequences; gene expression analysis). PMID 17768236
- gadBC (promoter gadBp, sigma70): gadB, glutamate decarboxylase B; gadC, L-glutamate:4-aminobutyrate antiporter
    repressor, site gtttttcaatGAAAAAATATTATTCgcgtaatatc at -105.0 from the transcription start; weak evidence (automated inference based on similarity to consensus sequences; gene expression analysis). PMID 17768236
    repressor, site aacattaggaTTTTGTTATTTAAACacgagtcctt at -59.0 from the transcription start; weak evidence (automated inference based on similarity to consensus sequences; gene expression analysis). PMID 17768236
    repressor, site ctttgcacttGCTTACTTTATCGATaaatcctact at -27.0 from the transcription start; weak evidence (automated inference based on similarity to consensus sequences; gene expression analysis). PMID 17768236
    repressor, site agtttaaaatGGATAAGAAGCAAGTaacggattta at 37.0 from the transcription start; weak evidence (automated inference based on similarity to consensus sequences; gene expression analysis). PMID 17768236
- glcC (promoter glcCp, sigma70): glcC, DNA-binding transcriptional dual regulator GlcC
    repressor, site ctgcttctgtGAACAGTTATTAAGCgggcttttcg at -120.0 from the transcription start; strong evidence (automated inference based on similarity to consensus sequences; gene expression analysis; chip-seq evidence used in manual assertion). PMID 17768236, 21097887
    repressor, site tttcgttttcGTCTATCTCTTTAGCtaccggtcag at -90.0 from the transcription start; strong evidence (automated inference based on similarity to consensus sequences; gene expression analysis; chip-seq evidence used in manual assertion). PMID 17768236, 21097887
    repressor, site ctaccggtcaGACCATTTTTTTTCCagctctgtga at -66.0 from the transcription start; strong evidence (automated inference based on similarity to consensus sequences; gene expression analysis; chip-seq evidence used in manual assertion). PMID 17768236, 21097887
    repressor, site cgaggtccggGAATGAAAGATGAACgtcgccctat at 72.0 from the transcription start; strong evidence (automated inference based on similarity to consensus sequences; gene expression analysis; chip-seq evidence used in manual assertion). PMID 17768236, 21097887
- hlyE (promoter hlyEp): hlyE, hemolysin E
    repressor, site tgcataggctGCTGATTTTTCGTTCtcttatcttg at -192.0 from the transcription start; strong evidence (automated inference based on similarity to consensus sequences; gene expression analysis; chip-seq evidence used in manual assertion). PMID 17768236, 21097887
    repressor, site aatatcacccGGCTAAAAAATAGAAtagaagcatt at -110.0 from the transcription start; weak evidence (automated inference based on similarity to consensus sequences; gene expression analysis). PMID 17768236
    repressor, site attaaacattGTTTGATATTTATCAtattaataga at -63.0 from the transcription start; weak evidence (automated inference based on similarity to consensus sequences; gene expression analysis). PMID 17768236
    repressor, site gaattagatgAAGTAAAATTTATTAatagttgtaa at 9.0 from the transcription start; weak evidence (automated inference based on similarity to consensus sequences; gene expression analysis). PMID 17768236
    repressor, site aagtaaaattTATTAATAGTTGTAAaacaggagtt at 19.0 from the transcription start; weak evidence (automated inference based on similarity to consensus sequences; gene expression analysis). PMID 17768236
- hyaABCDEF (promoter hyaAp, sigma70): hyaA, hydrogenase 1 small subunit; hyaB, hydrogenase 1 large subunit; hyaC, hydrogenase 1 cytochrome b subunit; hyaD, putative hydrogenase 1 maturation protease HyaD; hyaE, putative HyaA chaperone; hyaF, protein HyaF
    repressor, site gtattgttttGTGCAAAAGTTTCACtacgctttat at -21.0 from the transcription start; weak evidence (automated inference based on similarity to consensus sequences; gene expression analysis). PMID 17768236
- katE (promoter katEp, sigma38): katE, catalase HPII
    repressor, site tctatagttaGAGAGTTTTTTGACCaaaacagcgg at 3.0 from the transcription start; weak evidence (automated inference based on similarity to consensus sequences; gene expression analysis). PMID 17768236
- msrA (promoter msrAp): msrA, methionine sulfoxide reductase A
    repressor, site tccagtaataTGGATTAAAAAGCAGACTAaaccccaaat at -40.0 from the transcription start; weak evidence (automated inference based on similarity to consensus sequences; gene expression analysis). PMID 17768236
    repressor, site aatatttcttATGTTTTACTTTAGACCTAttcacggtgg at -4.0 from the transcription start; weak evidence (automated inference based on similarity to consensus sequences; gene expression analysis). PMID 17768236
- nanATEK-yhcH (promoter nanAp, sigma70): nanA, N-acetylneuraminate lyase; nanT, N-acetylneuraminate:H+ symporter; nanE, probable N-acetylmannosamine-6-phosphate 2-epimerase; nanK, N-acetylmannosamine kinase; nanQ, N-acetylneuraminate anomerase
    repressor, site tttagtgaagCAGATCGCATTATAAGCTTtctgtatggg at -52.0 from the transcription start; strong evidence (automated inference based on similarity to consensus sequences; gene expression analysis; chip-seq evidence used in manual assertion). PMID 17768236, 21097887
    repressor, site tctgtatgggGTGTTGCTTAATTGATCTGgtataacagg at -23.0 from the transcription start; strong evidence (automated inference based on similarity to consensus sequences; gene expression analysis; chip-seq evidence used in manual assertion). PMID 17768236, 21097887
    repressor, site taaaggtataTCGTTTATCAGACAAGCATcacttcagag at 19.0 from the transcription start; strong evidence (automated inference based on similarity to consensus sequences; gene expression analysis; chip-seq evidence used in manual assertion). PMID 17768236, 21097887
- narGHJI (promoter narGp, sigma70): narG, nitrate reductase A subunit α; narH, nitrate reductase A subunit β; narJ, nitrate reductase 1 molybdenum cofactor assembly chaperone; narI, nitrate reductase A subunit γ
    repressor, site gttatgtggtGGCTGTTAATTATCCtaaaggggta at -103.0 from the transcription start; weak evidence (automated inference based on similarity to consensus sequences; gene expression analysis). PMID 17768236
    repressor, site ttaggaatttACTTTATTTTTCATCcccatcactc at -66.0 from the transcription start; weak evidence (automated inference based on similarity to consensus sequences; gene expression analysis). PMID 17768236
- narK (promoter narKp1, sigma70): narK, nitrate:nitrite antiporter NarK; narS, putative small regulatory RNA NarS
    repressor, site agttatcttaTCGTTTGATTTACATCAAAttgcctttag at -43.0 from the transcription start; weak evidence (automated inference based on similarity to consensus sequences; gene expression analysis). PMID 17768236
- osmY (promoter osmYp, sigma70): osmY, osmotically inducible protein Y
    repressor, site tttcaaaattGTGATCTATATTTAACAAAgtgatgacat at -10.0 from the transcription start; weak evidence (automated inference based on similarity to consensus sequences; gene expression analysis). PMID 17768236
    repressor, site tctaaagccgTCGATTGTCATTCTACCGAtattaataac at 72.0 from the transcription start; weak evidence (automated inference based on similarity to consensus sequences; gene expression analysis). PMID 17768236
- pflB (promoter pflBp1): pflB, pyruvate formate-lyase
    repressor, site agtacgcagtAAATAAAAAATCCACttaagaaggt at -2.0 from the transcription start; weak evidence (automated inference based on similarity to consensus sequences; gene expression analysis). PMID 17768236
- pyrD (promoter pyrDp, sigma70): pyrD, dihydroorotate dehydrogenase, type 2
    repressor, site gtccgaactcGCACATAATACGCCCccggtttgca at -4.0 from the transcription start; weak evidence (automated inference based on similarity to consensus sequences; gene expression analysis). PMID 17768236
- dps (promoter dpsp, sigma70): dps, DNA protection during starvation protein
    repressor, site agccagaataGCGGAACACATAGCCggtgctatac at -26.0 from the transcription start; strong evidence (a person inferred or reviewed a computer inference of sequence function based on similarity to a consensus sequence.; binding of purified proteins; gene expression analysis). PMID 18452510, 21239586
    repressor, site cacatagccgGTGCTATACTTAATCtcgttaatta at -10.0 from the transcription start; strong evidence (a person inferred or reviewed a computer inference of sequence function based on similarity to a consensus sequence.; binding of purified proteins; gene expression analysis). PMID 18452510, 21239586
- guaBA (promoter guaBp, sigma70): guaB, inosine 5'-monophosphate dehydrogenase; guaA, GMP synthetase
    repressor, site aatcggttacGCTCTGTATAATGCCgcggcaatat at -11.0 from the transcription start; confirmed evidence (automated inference based on similarity to consensus sequences; binding of purified proteins; site mutation). PMID 18524927
    repressor, site taatgccgcgGCAATATTTATTAACcactctggtc at 8.0 from the transcription start; confirmed evidence (automated inference based on similarity to consensus sequences; binding of purified proteins; site mutation). PMID 18524927
    repressor, site taaccactctGGTCGAGATATTGCCcatgctacgt at 29.0 from the transcription start; strong evidence (automated inference based on similarity to consensus sequences; binding of purified proteins). PMID 18524927

Regulon: Fis regulon
Fis, "factor for inversion stimulation", is a small DNA-binding and bending protein whose main role appears to be the organization and maintenance of nucleoid structure through direct DNA binding and by modulating gyrase [] and topoisomerase I production , as well as regulation of other proteins that modulate the nucleoid structure, such as CRP, HNS, and HU. Fis directly modulates several cellular processes, such as transcription, chromosomal replication, DNA inversion, phage integration/excision, and DNA transposition . Fis is able to form topological barriers blocking supercoiling diffusion around some promoters []. As a transcriptional regulator, Fis regulates the expression of many genes involved in translation (rRNA and tRNA genes), virulence, biofilm formation, energy metabolism, stress response, central intermediary metabolism, amino acid biosynthesis, transport, cell structure, carbon compound metabolism, amino acid metabolism, nucleotide metabolism, motility, and chemotaxis .
Encoded by: fis
Also called: Nbp; site-specific DNA inversion stimulation factor; Fis
Active forms: DNA-binding transcriptional dual regulator Fis
